(S)-3-hydroxy-3-methylglutaryl-CoA hydrolase
KEGG reaction R02083

Equation:
(S)-3-Hydroxy-3-methylglutaryl-CoA + H2O <=> CoA + 3-Hydroxy-3-methylglutarate

Compounds:
* H2O (C00001, H2O)
* CoA (C00010, C21H36N7O16P3S)
* (S)-3-Hydroxy-3-methylglutaryl-CoA (C00356, C27H44N7O20P3S)
* 3-Hydroxy-3-methylglutarate (C03761, C6H10O5)

Substrate-product pairs:
* CoA / (S)-3-Hydroxy-3-methylglutaryl-CoA (RC00004)
* (S)-3-Hydroxy-3-methylglutaryl-CoA / 3-Hydroxy-3-methylglutarate (RC00014)

Enzymes:
* hydroxymethylglutaryl-CoA hydrolase (EC 3.1.2.5)

Cross-references:
* RHEA: 16308
